Reaction: NADH + acetyl-CoA + (3Z)-hexenoyl-CoA + H(+) + H2O2 = CoA + O2 + (5Z)-octenoyl-CoA + NAD(+) + H2O
Mass and charge balanced.

The same reaction in each source database:
- BiGG: Acetyl-CoA + Hydrogen peroxide + H+ + Nicotinamide adenine dinucleotide - reduced + 3-Hexenoyl Coenzyme A = Coenzyme A + H2O H2O + Nicotinamide adenine dinucleotide + O2 O2 + 5-Octenoyl Coenzyme A

Names: Fatty Acid Beta Oxidation (C8:1->C6:1), Peroxisomal

Source identifiers: BiGG FAOXC81C61x
MetaNetX MNXR157411
